Reaction catalysed:
- a (9Z,12Z)-octadecadienoyl-containing glycerolipid + AH2 + O2 = a (8E,10E,12Z)-octadecatrienoyl-containing glycerolipid + A + 2 H2O
Rhea reactions: a (9Z,12Z)-octadecadienoyl-containing glycerolipid + AH2 + O2 = a (8E,10E,12Z)-octadecatrienoyl-containing glycerolipid + A + 2 H2O (RHEA:46440)
Pathways recorded on its proteins:
- Lipid metabolism; polyunsaturated fatty acid biosynthesis (2)

Swiss-Prot proteins (2 in 1 organisms):
- Calendula officinalis (Pot marigold): FAC2A (Q9FPP8), FAC2A (Q9FPP7)

This is EC 1.14.19.14, linoleoyl-lipid Delta(9) conjugase.
Class: Oxidoreductases (EC 1.-.-.-) > Acting on paired donors, with incorporation or reduction of molecular oxygen. The oxygen incorporated need not be derived from O2 (EC 1.14.-.-) > With oxidation of a pair of donors resulting in the reduction of molecular oxygen to two molecules of water (EC 1.14.19.-)
Comments:
- The enzyme, characterized from the plant Calendula officinalis, converts a single cis double bond at position 9 of fatty acids incorporated into glycerolipids into two conjugated trans double bonds at positions 8 and 10.
